Organism: Homo sapiens
Source: CORUM
Cell line: in vitro
Purification: x-ray crystallography
Reference: PMID 8626496

Subunits (1):
- GSR (glutathione-disulfide reductase): Glutathione reductase, mitochondrial; 2 copies

Complex: GSR homodimer
The tripeptide glutathione can exist in a thiol-reduced state (GSH) or an oxidized state (GSSG). GSH serves many important roles in the cell, including iron-sulfur cluster biogenesis, the detoxification of certain reactive oxygen species (ROS), toxic electrophiles, and heavy metals, as well as the reduction of protein disulfide bonds (PMID: 28558477).
Synonyms: Mitochondrial glutathione reductase
Functions: mitochondrion; glutathione metabolic process; cellular response to oxidative stress; cell redox homeostasis
Drugs: Using enzyme activity experiments in HeLa cells and in vitro, it was shown that carmustine inhibits the activity of the mitochondrial glutathione reductase (PMID: 19668867).
